Putrescine degradation in Salmonella enteritidis PT4 (strain P125109)

Class: Amine and polyamine degradation

Sub-pathway: 4-aminobutanal from putrescine (transaminase route)
Step 1 of 1: Putrescine aminotransferase, gene patA (SEN3060), UniProt B5QZ53, EC 2.6.1.82, 2.6.1.29
  an alkane-alpha,omega-diamine + 2-oxoglutarate => an omega-aminoaldehyde + L-glutamate [RHEA:18217]
  putrescine + 2-oxoglutarate => 1-pyrroline + L-glutamate + H2O [RHEA:12268]
  cadaverine + 2-oxoglutarate => 5-aminopentanal + L-glutamate [RHEA:61624]
  Cofactors: pyridoxal 5'-phosphate
  Evidence for the pathway: by sequence model
